Type: synthetic organic

Targets:
1. aurora kinase B [AURKB] (inhibitor, inhibition; pIC50 7.2; human; PMID 23906342)
2. B-Raf proto-oncogene, serine/threonine kinase [BRAF] (inhibitor, inhibition; pIC50 8.1; human; PMID 23906342)
3. B-Raf proto-oncogene, serine/threonine kinase [BRAF] (inhibitor, inhibition; pKd 8.8; human; PMID 23906342)
4. fibroblast growth factor receptor 3 [FGFR3] (inhibitor, inhibition; pIC50 6.6; human; PMID 23906342)
5. platelet derived growth factor receptor beta [PDGFRB] (inhibitor, inhibition; pIC50 6.9; human; PMID 23906342)
6. Raf-1 proto-oncogene, serine/threonine kinase [RAF1] (inhibitor, inhibition; pKd 9.3; human; PMID 23906342)
7. Raf-1 proto-oncogene, serine/threonine kinase [RAF1] (inhibitor, inhibition; pIC50 8.9; human; PMID 23906342)
8. receptor interacting serine/threonine kinase 1 [RIPK1] (inhibitor, inhibition; pKd 6.3; human; PMID 30825190)
9. receptor interacting serine/threonine kinase 3 [RIPK3] (inhibitor, inhibition; pKd 7.0; human; PMID 30825190)

Ligand: TAK-632